Pathway figure: Proposed model for how mTORC1 activity controls pro-IL-1B expression
Paper: TSC1 controls IL-1β expression in macrophages via mTORC1-dependent C/EBPβ pathway. Tao Yang, et al. Cell Mol Immunol. 2016 Sep;13(5):640-650. PMC5037279, F6
Candidate Homo sapiens genes, from OCR of the figure and alias matching: TLR4, MYD88, TRAF6, TSC1, IL1B

Caption: Proposed model for how mTORC1 activity controls pro-IL-1β expression. Physiological activation of the Akt-mTORC1, MAPK, and NF-κB signaling pathways by LPS stimulation allows for transient and inducible IL-1β expression in macrophages. Activated mTORC1 inhibits C/EBPβ expression, then brakes IL-1β expression later. Constitutive or aberrant activation of mTORC1 impairs the ability of macrophages to synthesize IL-1β in response to LPS stimuli. A critical mediator of this process is C/EBPβ, whose expression is downregulated by increased mTORC1 activity.
